EC 1.2.1.30: carboxylate reductase (NADP+) (BRENDA) (part 1 of 5)
Synonyms: aromatic acid reductase, aryl-aldehyde dehydrogenase (NADP+)

Protein in Nocardia iowensis: car (Q6RKB1) [Venkitasubramanian 2008, Finnigan 2017, BRENDA reference 763290, Butler 2020]; studied in [Venkitasubramanian 2007, Kramer 2019]
Reaction and mechanism in Nocardia iowensis: an aromatic aldehyde + NADP+ + AMP + diphosphate = an aromatic acid + NADPH + H+ + ATP (product inhibition by NADP+, adenosine monophosphate, and diphosphate indicates that the binding of substrates at the adenylation domain is ordered with ATP binding first, proposed catalytic mechanism in 4 steps, overview. The first two steps, the relatively unreactive carboxylic acid is activated to form a thioester with the phosphopantetheine arm at the N-terminal adenylation domain (1) ATP and a carboxylic acid enter the active site of the adenylation domain in which the alpha-phosphate of ATP is attacked by an O atom from the carboxylic acid to form an AMP-acyl phosphoester with the release of diphosphate.(2) The thiol group of the phosphopantetheine arm can then attack the carbonyl carbon atom of the AMP-acyl phosphoester intermediate nucleophilically to release AMP and to form an acyl thioester with the phosphopantetheine arm. (3) The phosphopantetheine arm transfers to the C-terminal reductase domain in which (4) the thioester is reduced by NADPH, the aldehyde and NADP+ are released, and the thiol of the phosphopantetheine arm is regenerated in the process) [Finnigan 2017]; an aromatic aldehyde + NADP+ + AMP + diphosphate = an aromatic acid + NADPH + H+ + ATP (the catalytic cycle starts with the activation of the carboxylate substrate with ATP in the A-domain, yielding an AMP-ester intermediate under release of pyrophosphate as the co-product. The active thiol tether of the phosphopantetheinyl moiety then binds the carboxylate, releasing AMP as a leaving group. The resulting thioester is subsequently transferred to the R domain, where it is reduced to the corresponding aldehyde product. The aldehyde is not amenable to enter a second catalytic cycle. The enzyme does not catalyze the overreduction of the aldehyde product to the respective alcohol) [BRENDA reference 763290]; an aromatic aldehyde + NADP+ + AMP + diphosphate = an aromatic acid + NADPH + H+ + ATP (carboxylic acid and ATP are first bound in the A-domain, wherein the alpha-phosphate of ATP is attacked by the acid, releasing pyrophosphate and forming an acyl-adenylate complex. The CAR enzyme then undergoes a domain shift into a thiolation state where the adenylate is then attacked by the thiol group on the phosphopantetheine arm at the carbonyl carbon, forming a thioester and releasing AMP. The CAR enzyme then undergoes another domain shift where the phosphopantetheine arm is exposed in the R-domain. Finally, the thioester is reduced by NADPH, producing the aldehyde product while returning the phosphopantetheine arm to its thiol form) [Butler 2020]
Natural substrates and products in Nocardia iowensis: aromatic carboxylate + NADPH + H+ + ATP => aromatic aldehyde + NADP+ + AMP + diphosphate [BRENDA reference 763290]; benzoate + NADPH + H+ + ATP => benzaldehyde + NADP+ + AMP + diphosphate [Kramer 2019]; vanillate + NADPH + H+ + ATP => vanillin + NADP+ + AMP + diphosphate [Kramer 2019]; benzoate + NADPH + H+ + ATP => benzaldehyde + NADP+ + AMP + diphosphate (via an adenylated intermediate) [Butler 2020]
Substrates and products in Nocardia iowensis: alpha-ketoglutaric acid + NADPH + ATP -> ? + NADP+ + AMP + phosphate [Venkitasubramanian 2008]; benzoic acid + NADPH + H+ + ATP -> benzaldehyde + benzyl alcohol + NADP+ + AMP + diphosphate [Venkitasubramanian 2008]; cis-aconitic acid + NADPH + ATP -> ? + NADP+ + AMP + phosphate [Venkitasubramanian 2008]; citric acid + NADPH + ATP -> ? + NADP+ + AMP + phosphate [Venkitasubramanian 2008]; D-malic acid + NADPH + ATP -> ? + NADP+ + AMP + phosphate [Venkitasubramanian 2008]; DL-malic acid + NADPH + ATP -> ? + NADP+ + AMP + phosphate [Venkitasubramanian 2008]; ferulic acid + NADPH + H+ + ATP -> ferulic acid + coniferyl aldehyde + coniferyl alcohol + NADP+ + AMP + diphosphate (not completely reduced) [Venkitasubramanian 2008]; L-malic acid + NADPH + ATP -> ? + NADP+ + AMP + phosphate [Venkitasubramanian 2008]; pyruvic, isocitric acid, fumaric acid and maleic acid are not substrates for the enzyme [Venkitasubramanian 2008]; trans-aconitic acid + NADPH + ATP -> ? + NADP+ + AMP + phosphate [Venkitasubramanian 2008]; vanillic acid + NADPH + H+ + ATP -> vanillin + NADP+ + AMP + diphosphate [Venkitasubramanian 2008]; benzoate + NADPH + ATP -> benzaldehyde + NADP+ + AMP + phosphate [Venkitasubramanian 2007]; vanillic acid + NADPH + H+ + ATP -> vanillin + vanillyl alcohol + NADP+ + AMP + diphosphate (with Escherichia coli BL21-CodonPlus(DE3)-RP/pPV2.83, in which recombinant Npt is expressed along with recombinant car, vanillic acid is reduced to vanillin and vanillyl alcohol, with vanillin (80%) as the major product. Escherichia coli BL21-CodonPlus(DE3)-RP/pHAT305 (expressing only recombinant Car) reduce only 50% of the vanillic acid starting material, with vanillyl alcohol being the major metabolite. With Escherichia coli BL21-CodonPlus(DE3)-RP/pPV2.83, in which recombinant car is presumed to be in the fully active, phosphopantetheinylated holo form, the rate of reduction of vanillic acid is much faster than that of vanillin to vanillyl alcohol by endogenous Escherichia coli aldehyde dehydrogenase) [Venkitasubramanian 2007]; (E)-3-phenylprop-2-enoate + NADPH + H+ + ATP -> (E)-3-phenylprop-2-enal + NADP+ + AMP + diphosphate [Finnigan 2017]; 3-methoxybenzoate + NADPH + H+ + ATP -> 3-methoxybenzaldehyde + NADP+ + AMP + diphosphate [Finnigan 2017]; 3-nitrobenzoate + NADPH + H+ + ATP -> 3-nitrobenzaldehyde + NADP+ + AMP + diphosphate [Finnigan 2017]; 3-oxo-3-phenylpropanoate + NADPH + H+ + ATP -> 3-oxo-3-phenylpropanal + NADP+ + AMP + diphosphate [Finnigan 2017]
Substrates and products in Nocardia iowensis: 3-phenylprop-2-ynoate + NADPH + H+ + ATP -> 3-phenylprop-2-ynal + NADP+ + AMP + diphosphate [Finnigan 2017]; 3-phenylpropionate + NADPH + H+ + ATP -> 3-phenylpropionaldehyde + NADP+ + AMP + diphosphate [Finnigan 2017]; 4-methoxybenzoate + NADPH + H+ + ATP -> 4-methoxybenzaldehyde + NADP+ + AMP + diphosphate [Finnigan 2017]; 4-methylbenzoate + NADPH + H+ + ATP -> 4-methylbenzaldehyde + NADP+ + AMP + diphosphate [Finnigan 2017]; aromatic acid + NADPH + H+ + ATP -> aromatic aldehyde + NADP+ + AMP + diphosphate [Finnigan 2017]; benzoate + NADPH + H+ + ATP -> benzaldehyde + NADP+ + AMP + diphosphate [Finnigan 2017]; butanoate + NADPH + H+ + ATP -> butyraldehyde + NADP+ + AMP + diphosphate [Finnigan 2017]; dodecanoate + NADPH + H+ + ATP -> dodecanal + NADP+ + AMP + diphosphate [Finnigan 2017]; no activity with 2-methoxybenzoate, 4-nitrobenzoate, 2-nitrobenzoate, pyridine-2-carboxylate, 1H-pyrrole-2-carboxylate, and furan-2-carboxylate [Finnigan 2017]; octadecanoate + NADPH + H+ + ATP -> octadecanal + NADP+ + AMP + diphosphate [Finnigan 2017]; octanoate + NADPH + H+ + ATP -> octanal + NADP+ + AMP + diphosphate [Finnigan 2017]; thiophene-2-carboxylate + NADPH + H+ + ATP -> thiophene-2-carbaldehyde + NADP+ + AMP + diphosphate [Finnigan 2017]; trans-2-phenylcyclopropane-1-carboxylate + NADPH + H+ + ATP -> trans-2-phenylcyclopropane-1-carbaldehyde + NADP+ + AMP + diphosphate [Finnigan 2017]; CAR enzymes exhibit a broad substrate tolerance for the conversion of organic acids to the respective aldehydes [BRENDA reference 763290]; 3-hydroxypropionate + NADPH + H+ + ATP => 3-hydroxypropanal + NADP+ + AMP + diphosphate [Kramer 2019]; 4-hydroxybutyrate + NADPH + H+ + ATP => 4-hydroxybutanal + NADP+ + AMP + diphosphate [Kramer 2019]; 5-hydroxypentanoate + NADPH + H+ + ATP => 5-hydroxypentanal + NADP+ + AMP + diphosphate [Kramer 2019]; glutarate + NADPH + H+ + ATP => 5-oxopentanoate + 1,5-pentanedial + NADP+ + AMP + diphosphate [Kramer 2019]; malonate + NADPH + H+ + ATP => 3-oxopropanoate + 1,3-propanedial + NADP+ + AMP + diphosphate (low activity) [Kramer 2019]; substrate specificity of recombinant hybrid mutant enzymes, overview [Kramer 2019]; succinate + NADPH + H+ + ATP => 4-oxobutanoate + 1,4-butanedial + NADP+ + AMP + diphosphate [Kramer 2019]; aromatic carboxylate + NADPH + H+ + ATP => aromatic aldehyde + NADP+ + AMP + diphosphate [Butler 2020]; carboxylic acid reductases (CARs) catalyze the two-electron reduction of carboxylic acids to aldehydes. The substrate scope of CARs is broad, encompassing a wide range of aromatic and aliphatic substrates [Butler 2020]
Cofactors in Nocardia iowensis: ATP [Venkitasubramanian 2008, Venkitasubramanian 2007, Finnigan 2017, BRENDA reference 763290, Kramer 2019, Butler 2020]; NADPH [Venkitasubramanian 2008, Venkitasubramanian 2007, Finnigan 2017, BRENDA reference 763290, Kramer 2019, Butler 2020]
Metals and ions in Nocardia iowensis: Mg2+ [Venkitasubramanian 2008, Venkitasubramanian 2007]; Mg2+ (required) [BRENDA reference 763290, Kramer 2019, Butler 2020]
Activators (+) in Nocardia iowensis: levels of recombinant Car and Gdh are slightly higher when cultures are grown without chloramphenicol [Venkitasubramanian 2008]; phosphopantetheine transferase (required for activating the enzyme. Recombinant car is an apoenzyme that requires phosphopantetheinylation for conversion to a fully active holoenzyme) [Venkitasubramanian 2007]; for activation, CARs require PPTase-mediated posttranslational modification of the T-domain. Through the activity of PPTase, a phosphopantetheine arm is covalently bound to a highly conserved serine domain in the T-domain. The flexibility and length of this phosphopantetheine arm enables this activated residue to transition between the A- and R-domain active sites [Butler 2020]
Inhibitors (-) in Nocardia iowensis: AMP (product inhibition) [Finnigan 2017]; diphosphate (product inhibition) [Finnigan 2017]; NADP+ (product inhibition) [Finnigan 2017]
KM in Nocardia iowensis: kinetic analysis [Finnigan 2017]; 0.02 mM for dodecanoate (pH 7.5, 30°C) [Finnigan 2017]; 0.05 mM for (E)-3-phenylprop-2-enoate (pH 7.5, 30°C) [Finnigan 2017]; 0.2 mM for Octanoate (pH 7.5, 30°C) [Finnigan 2017]; 0.21 mM for trans-2-phenylcyclopropane-1-carboxylate (pH 7.5, 30°C) [Finnigan 2017]; 0.25 mM for 4-Methoxybenzoate (pH 7.5, 30°C) [Finnigan 2017]; 0.39 mM for 3-oxo-3-phenylpropanoate (pH 7.5, 30°C) [Finnigan 2017]; 0.68 mM for 3-Methoxybenzoate (pH 7.5, 30°C) [Finnigan 2017]; 0.7 mM for octadecanoate (pH 7.5, 30°C) [Finnigan 2017]; 0.9 mM for benzoate (pH 7.5, 30°C) [Finnigan 2017]; 0.97 mM for 3-Phenylpropionate (pH 7.5, 30°C) [Finnigan 2017]; 1 mM for 4-Methylbenzoate (pH 7.5, 30°C) [Finnigan 2017]; 1 mM for Thiophene-2-carboxylate (pH 7.5, 30°C) [Finnigan 2017]; 1.3 mM for 3-phenylprop-2-ynoate (pH 7.5, 30°C) [Finnigan 2017]; 5.6 mM for 3-Nitrobenzoate (pH 7.5, 30°C) [Finnigan 2017]; 32 mM for Butanoate (pH 7.5, 30°C) [Finnigan 2017]; stopped-flow measurements, steady-state (kcat) and single-turnover (kobs) kinetics of wild-type and hybrid mutant enzymes, comparisons, overview [Kramer 2019]
kcat in Nocardia iowensis: 0.117 s-1 for 3-phenylprop-2-ynoate (pH 7.5, 30°C) [Finnigan 2017]; 0.128 s-1 for (E)-3-phenylprop-2-enoate (pH 7.5, 30°C) [Finnigan 2017]; 0.18 s-1 for trans-2-phenylcyclopropane-1-carboxylate (pH 7.5, 30°C) [Finnigan 2017]; 0.3 s-1 for 3-Nitrobenzoate (pH 7.5, 30°C) [Finnigan 2017]; 0.618 s-1 for 3-oxo-3-phenylpropanoate (pH 7.5, 30°C) [Finnigan 2017]; 0.82 s-1 for 4-Methoxybenzoate (pH 7.5, 30°C) [Finnigan 2017]; 1.01 s-1 for Thiophene-2-carboxylate (pH 7.5, 30°C) [Finnigan 2017]; 1.13 s-1 for octadecanoate (pH 7.5, 30°C) [Finnigan 2017]; 1.43 s-1 for 3-Phenylpropionate (pH 7.5, 30°C) [Finnigan 2017]; 1.55 s-1 for 3-Methoxybenzoate (pH 7.5, 30°C) [Finnigan 2017]; 1.57 s-1 for 4-Methylbenzoate (pH 7.5, 30°C) [Finnigan 2017]; 1.63 s-1 for benzoate (pH 7.5, 30°C) [Finnigan 2017]; 2.62 s-1 for dodecanoate (pH 7.5, 30°C) [Finnigan 2017]; 3.88 s-1 for Octanoate (pH 7.5, 30°C) [Finnigan 2017]; 4.33 s-1 for Butanoate (pH 7.5, 30°C) [Finnigan 2017]
kcat/KM in Nocardia iowensis: 0.054 mM-1 s-1 for 3-Nitrobenzoate (pH 7.5, 30°C) [Finnigan 2017]; 0.09 mM-1 s-1 for 3-phenylprop-2-ynoate (pH 7.5, 30°C) [Finnigan 2017]; 0.135 mM-1 s-1 for Butanoate (pH 7.5, 30°C) [Finnigan 2017]; 0.86 mM-1 s-1 for trans-2-phenylcyclopropane-1-carboxylate (pH 7.5, 30°C) [Finnigan 2017]; 1.01 mM-1 s-1 for Thiophene-2-carboxylate (pH 7.5, 30°C) [Finnigan 2017]; 1.47 mM-1 s-1 for 3-Phenylpropionate (pH 7.5, 30°C) [Finnigan 2017]; 1.57 mM-1 s-1 for 4-Methylbenzoate (pH 7.5, 30°C) [Finnigan 2017]; 1.59 mM-1 s-1 for 3-oxo-3-phenylpropanoate (pH 7.5, 30°C) [Finnigan 2017]; 1.61 mM-1 s-1 for octadecanoate (pH 7.5, 30°C) [Finnigan 2017]; 1.81 mM-1 s-1 for benzoate (pH 7.5, 30°C) [Finnigan 2017]; 2.28 mM-1 s-1 for 3-Methoxybenzoate (pH 7.5, 30°C) [Finnigan 2017]; 2.56 mM-1 s-1 for (E)-3-phenylprop-2-enoate (pH 7.5, 30°C) [Finnigan 2017]; 3.28 mM-1 s-1 for 4-Methoxybenzoate (pH 7.5, 30°C) [Finnigan 2017]; 19.4 mM-1 s-1 for Octanoate (pH 7.5, 30°C) [Finnigan 2017]; 131 mM-1 s-1 for dodecanoate (pH 7.5, 30°C) [Finnigan 2017]
Specific activity in Nocardia iowensis: 0.36 µmol/min/mg (recombinant Car expressed in Escherichia coli BL21-CodonPlus(DE3)-RP cells cultured in LB medium with ampicillin, at 16 h) [Venkitasubramanian 2008]; 0.3 µmol/min/mg (recombinant car incubated with CoA) [Venkitasubramanian 2007]; 0.5 µmol/min/mg (Nocardia cell free extract incubated with recombinant car) [Venkitasubramanian 2007]; 1.5 µmol/min/mg (recombinant car incubated with CoA and Escherichia coli MV1190/pUC8-sfp cell free extract) [Venkitasubramanian 2007]; 1.6 µmol/min/mg (Nocardia cell free extract incubated with recombinant car and CoA. Recombinant car incubated with CoA and Npt) [Venkitasubramanian 2007]; 2.1 µmol/min/mg (car purified from BL21-CodonPlus(DE3)-RP/pPV1.184 (car and sfp)) [Venkitasubramanian 2007]
Function in Nocardia iowensis: physiological function (requirement for the presence of a phosphopantetheine transferase for the loading of a phosphopantetheine group onto the CAR enzyme is shown for niCAR. Enzyme CAR prefers substrates in which the carboxylic acid is the only polar or charged group, which gives a useful insight into the substrate specificity of the enzymes. Model development for the prediction of CAR reactivity) [Finnigan 2017]; evolution (Aerobic bacteria and fungi typically express ATP- and NADPH-dependent enzymes, which were initially named aryl-aldehyde dehydrogenases (NADP+), but are meanwhile also mostly referred to as carboxylate reductases (CARs). These enzymes are classified as the EC 1.2.1.30 family. CAR sequences of the EC 1.2.1.30 family fall into four distinct subgroups) [BRENDA reference 763290]; analysis of A-T-R domain architecture with relaxed substrate specificity, structure-function-relationship and potential as biocatalysts for organic synthesis, respectively. Identification of key residues for CAR activity [BRENDA reference 763290]; physiological function (the phosphopantetheinyl-binding domain is recognized by a phosphopantetheinyl transferase enzyme, which attaches a phosphopantetheinyl residue to a conserved serine. Only upon this post-translational modification, the enzymes become active and are able to engage in the catalytic cycle) [BRENDA reference 763290]; physiological function (carboxylic acid reductases (CARs) are valuable biocatalysts due to their ability to reduce a broad range of carboxylate substrates into the corresponding aldehyde products. CARs are multi-domain enzymes with separate catalytic domains for the adenylation and the subsequent reduction of substrates. Inter-domain dynamics are crucial for the catalytic activities of CARs) [Kramer 2019]; evolution (CAR phylogenetic analysis and tree) [Butler 2020]; malfunction (lack of posttranslational phosphopantetheinylation of a serine group in the recombinant CAR reduces the activity of recombinantly expressed enzyme) [Butler 2020]; structure-function analysis and structure comparisons [Butler 2020]; physiological function (CARs, or aryl-aldehyde oxidoreductases, are Mg2+-dependent multi-domain enzymes that irreversibly catalyze the reduction of carboxylic acids to aldehydes at the cost of one ATP and one NADPH. CARs have a broad substrate scope, encompassing a wide range of aromatic and aliphatic carboxylic acids. The purified enzyme from Nocardia iowensis reduces a broader range of substituted aromatic acids in addition to dicarboxylic acids of the citric acid cycle, resulting in a branding of the aryl-aldehyde oxidoreductase class more broadly as carboxylic acid reductases (CARs)) [Butler 2020]
Post-translational modification in Nocardia iowensis: side-chain modification (The phosphopantetheinyl-binding domain is recognized by a phosphopantetheinyl transferase enzyme, which attaches a phosphopantetheinyl residue to a conserved serine. Only upon this post-translational modification, the enzymes become active and are able to engage in the catalytic cycle) [BRENDA reference 763290]; phosphopantetheinylation (posttranslational phosphopantetheinylation of a serine group in the recombinant CAR that is necessary for activity) [Butler 2020]
Variants in Nocardia iowensis: S689A (completely inactive) [Venkitasubramanian 2007]; S691A (has 39% of the activity of recombinant car) [Venkitasubramanian 2007]; S694A (has 50% of the activity of recombinant car) [Venkitasubramanian 2007]; S696A (has 76% of the activity of recombinant car) [Venkitasubramanian 2007]; analysis of A-T-R domain architecture with relaxed substrate specificity, structure-function-relationship and potential as biocatalysts for organic synthesis, respectively [BRENDA reference 763290]; hybrid enzymes that contain domains from four bacterial CARs and one fungal CAR are constructed based on domain boundaries that are defined using a combination of bioinformatics and structural analysis. Hybrid CARs are characterized in both steady-state and transient kinetics studies using aromatic and straight-chain (C3-C5) carboxylate substrates. Kinetic data support that the inter-domain interactions play an important role in the function of both wild-type and hybrid CARs and further lead to the hypothesis that reduction is the rate-determining step in CAR catalysis. Analysis of CAR catalysis and rationale for hybrid CAR engineering, overview. Combination of Mycobacterium avium domains with domains (R, A, and P) from CARs derived from Nocardia iowensis (Ni) resulting in hybrid enzymes: Mav(A)-Ni(PR), Mav(AP)-Ni(R), Ni(A)-Mav(PR), and Ni(AP)-Mav(R), kinetic analysis with dicarboxylate and hydroxyacid substrates, domain dynamics of hybrid CARs. Analysis of substrate specificity of recombinant hybrid mutant enzymes [Kramer 2019]
Subunits in Nocardia iowensis: the carboxylate reductase three-domain architecture is modular. CARs are comprised of three domains: an adenylation domain (A-domain), a phosphopantetheinyl binding domain (also called transthiolation domain (T-domain), or peptidyl carrier protein (PCP domain)), and a reductase domain (R-domain). The phosphopantetheinyl-binding domain is recognized by a phosphopantetheinyl transferase enzyme, which attaches a phosphopantetheinyl residue to a conserved serine [BRENDA reference 763290]; the structure of CARs is characterized through three functional domains: an N-terminal adenylation domain (A-domain), a thiolation or peptidyl carrier protein domain (T-domain), and a C-terminal reduction domain (R-domain). Structure comparisons, overview. The A-domains of CARs are members of the ANL superfamily of adenylating enzymes. The T-domain is between 80 and 120 residues in length and is highly dynamic in nature, due to the flexible linker regions connecting the alpha helix bundle to neighboring domains in NRPSs and CARs. Domain crystal structures of CARs have demonstrated the dynamic nature of the T-domain, with the activated phosphopantetheinyl-serine positioned away from A-domains in the adenylation state (ATP bound) and situated between 20-50 A from A-domains in the thiolation state (AMP bound). While the T-domain is flexible, its short amino acid length and current domain crystal structures indicate that domain shifts involve dynamic rearrangement in both the A- and R-domains as well. Reduction domain structure and activity, molecular dynamics (MD) study [Butler 2020]
pH optimum in Nocardia iowensis: 7.5 [Finnigan 2017]
Temperature optimum in Nocardia iowensis: 30 °C (assay at) [Finnigan 2017]
Thermal stability in Nocardia iowensis: enzyme half-lives at different conditions, overview [Finnigan 2017]; 30 °C (half-life is 42.9 h) [Finnigan 2017]
Cloning in Nocardia iowensis: plasmids pHAT305(Placcar), pPV2.83(Placcar Placnpt), pPV2.84(Placcar Placgdh) or pPV2.85(Placcar Plac npt gdh) expressed in Escherichia coli BL21-CodonPlus(DE3)-RP cells [Venkitasubramanian 2008]; recombinant car expressed in Escherichia coli BL21-CodonPlus(DE3)-RP/pHAT305 and in Escherichia coli BL21-CodonPlus(DE3)-RP/pPV1.184 cells [Venkitasubramanian 2007]; DNA and amino acid sequence determination and analysis, phylogenetic analysis [Finnigan 2017]; sequence comparisons and phylogenetic analysis, recombinant coexpression of His-tagged enzyme in Escherichia coli [BRENDA reference 763290]; DNA and amino acid sequence determination and analysis, recombinant expression in Escherichia coli resulting in decreased activity due to a lack of post-translational phosphopantetheinylation of a serine group in the recombinant CAR that is necessary for activity. Coexpression with the recombinant phosphopantetheinyl transferase (PPTase) from Bacillus subtilis (Sfp) or cell-free extracts from Nocardia iowensis containing native PPTase converted niCAR to its holoenzyme state, increases the enzyme activity 20fold. Recombinant enzyme expression in Saccharomyces cerevisiae and Saccharomyces pombe and an engineered aldehyde-accumulating Escherichia coli strain for de novo production of vanillin from glucose [Butler 2020]
Purification in Nocardia iowensis: by gel filtration [Venkitasubramanian 2007]; recombinant His-tagged enzyme from Escherichia coli by nickel affinity chromatography and desalting gel filtration [BRENDA reference 763290]
Application in Nocardia iowensis: industry (vanillic acid reduction in Escherichia coli BL21-CodonPlus(DE3)-RP/pPV2.85 cells containing car, npt and gdh is complete in 6 h, and is faster than in cells containing only car and/or npt. The availability of Escherichia coli BL21-CodonPlus(DE3)-RP/pPV2.85 expressing holo-Car and Gdh provides a means of generating a range of value-added aldehydes or alcohols of importance in pharmaceutical, food and agricultural industries. Uses of directed evolution and related mutant generating processes, may enable a Car-system with broader substrate specificities and one that is capable of achieving much higher product yields) [Venkitasubramanian 2008]; synthesis (carboxylic acid reductases are important enzymes in the toolbox for sustainable chemistry and provide specific use as biocatalysts. The reduction of racemic ibuprofen by whole Nocardia iowensis cells gives an enantiomeric excess (ee) of 61.2%, which is attributed to enantioselectivity by niCAR based on kinetic data for its reduction of (S)-(+)- and (R)-(-)-ibuprofen enantiomers) [Finnigan 2017]; synthesis (the enzyme can be useful for aromatic aldehyde synthesis on industrial level. The product selectivity is an essential asset of the enzyme if it is used for the biocatalytic synthesis of organic molecules on the preparative level) [BRENDA reference 763290]; synthesis (carboxylic acid reductases (CARs) catalyze the conversion of carboxylic acids to aldehydes, which are a valuable class of chemicals for many consumer and industrial applications. CARs generally exhibit broad substrate specificity that encompasses aromatic, aliphatic, and di/tri-carboxylic acids, enabling the development of biosynthetic pathways to a wide array of potential aldehyde products. De novo biosynthesis utilizing CARs have produced industrially relevant products including aromatic aldehydes, fatty and aromatic alcohols, and alkanes. De novo synthetic pathways implementing CARs have enabled the production of sustainable aldehyde products or utilized highly reactive aldehydes as intermediates in the production of chemicals including amines, alcohols, and alkanes. Aromatic aldehydes, such as vanillin, benzaldehyde, and cinnamaldehyde are particularly valuable in the fragrance and flavoring industries and are produced from petroleum feedstocks in large quantities. Recombinant enzyme expression in Saccharomyces cerevisiae and Saccharomyces pombe and an engineered aldehyde-accumulating Escherichia coli strain for de novo production of vanillin from glucose. Aldehydes as reactive intermediates in biosynthetic pathways, overview) [Butler 2020]
Names used in Nocardia iowensis: CAR [Finnigan 2017, BRENDA reference 763290, Kramer 2019, Butler 2020]; Carboxylic acid reductase [Finnigan 2017, Kramer 2019, Butler 2020]; niCAR [Finnigan 2017, Kramer 2019, Butler 2020]; carboxylate reductase [BRENDA reference 763290]; aryl-aldehyde oxidoreductase [Butler 2020]

Protein in Neurospora crassa: studied in [Gross 1972, Gross 1971, Gross 1969, Gross 1968, Finnigan 2017, BRENDA reference 763290, Kramer 2019, Butler 2020]; NCU05000 (Q7RW48) [Stolterfoht 2018]
Reaction and mechanism in Neurospora crassa: an aromatic aldehyde + NADP+ + AMP + diphosphate = an aromatic acid + NADPH + H+ + ATP (product inhibition by NADP+, adenosine monophosphate, and diphosphate indicates that the binding of substrates at the adenylation domain is ordered with ATP binding first, proposed catalytic mechanism in 4 steps, overview. The first two steps, the relatively unreactive carboxylic acid is activated to form a thioester with the phosphopantetheine arm at the N-terminal adenylation domain (1) ATP and a carboxylic acid enter the active site of the adenylation domain in which the alpha-phosphate of ATP is attacked by an O atom from the carboxylic acid to form an AMP-acyl phosphoester with the release of diphosphate.(2) The thiol group of the phosphopantetheine arm can then attack the carbonyl carbon atom of the AMP-acyl phosphoester intermediate nucleophilically to release AMP and to form an acyl thioester with the phosphopantetheine arm. (3) The phosphopantetheine arm transfers to the C-terminal reductase domain in which (4) the thioester is reduced by NADPH, the aldehyde and NADP+ are released, and the thiol of the phosphopantetheine arm is regenerated in the process) [Finnigan 2017]; an aromatic aldehyde + NADP+ + AMP + diphosphate = an aromatic acid + NADPH + H+ + ATP (the catalytic cycle starts with the activation of the carboxylate substrate with ATP in the A-domain, yielding an AMP-ester intermediate under release of pyrophosphate as the co-product. The active thiol tether of the phosphopantetheinyl moiety then binds the carboxylate, releasing AMP as a leaving group. The resulting thioester is subsequently transferred to the R domain, where it is reduced to the corresponding aldehyde product. The aldehyde is not amenable to enter a second catalytic cycle. The enzyme does not catalyze the overreduction of the aldehyde product to the respective alcohol) [BRENDA reference 763290]; an aromatic aldehyde + NADP+ + AMP + diphosphate = an aromatic acid + NADPH + H+ + ATP (carboxylic acid and ATP are first bound in the A-domain, wherein the alpha-phosphate of ATP is attacked by the acid, releasing pyrophosphate and forming an acyl-adenylate complex. The CAR enzyme then undergoes a domain shift into a thiolation state where the adenylate is then attacked by the thiol group on the phosphopantetheine arm at the carbonyl carbon, forming a thioester and releasing AMP. The CAR enzyme then undergoes another domain shift where the phosphopantetheine arm is exposed in the R-domain. Finally, the thioester is reduced by NADPH, producing the aldehyde product while returning the phosphopantetheine arm to its thiol form) [Butler 2020]
Natural substrates and products in Neurospora crassa: aromatic acids + NADPH + H+ + ATP -> aromatic aldehydes + NADP+ + AMP + diphosphate + H2O [Gross 1972, Gross 1971, Gross 1969, Gross 1968]; aromatic carboxylate + NADPH + H+ + ATP => aromatic aldehyde + NADP+ + AMP + diphosphate [BRENDA reference 763290]; benzoate + NADPH + H+ + ATP => benzaldehyde + NADP+ + AMP + diphosphate [Kramer 2019]; vanillate + NADPH + H+ + ATP => vanillin + NADP+ + AMP + diphosphate [Kramer 2019]; benzoate + NADPH + H+ + ATP => benzaldehyde + NADP+ + AMP + diphosphate (via an adenylated intermediate) [Butler 2020]
Substrates and products in Neurospora crassa: aromatic acids + NADPH + H+ + ATP <=> aromatic aldehydes + NADP+ + AMP + diphosphate + H2O [Gross 1972, Gross 1971]; benzaldehyde + NADP+ + benzoyladenosine 5'-monophosphate + phosphate <=> benzoate + NADPH + ATP [Gross 1972]; benzoic acid + NADPH + H+ + ATP -> benzaldehyde + NADP+ + AMP + diphosphate (the reaction proceeds via benzoyladenosine 5'-monophosphate which is further reduced by NADPH to benzaldehyde) [Gross 1972]; cinnamic acid + NADPH + ATP -> 3-phenyl-2-propen-1-al + NADP+ + AMP + H2O [Gross 1972, Gross 1969, Gross 1968]; m-hydroxybenzoic acid + NADPH + ATP -> m-hydroxybenzaldehyde + NADP+ + AMP + H2O [Gross 1972, Gross 1969]; p-anisic acid + NADPH + ATP -> p-methoxybenzaldehyde + NADP+ + AMP + H2O [Gross 1972, Gross 1969]; p-coumaric acid + NADPH + ATP -> 3-(4-hydroxphenyl)-2-propen-1-al + NADP+ + AMP + H2O [Gross 1972, Gross 1969, Gross 1968]; p-hydroxybenzoic acid + NADPH + ATP -> p-hydroxybenzaldehyde + NADP+ + AMP + H2O [Gross 1972, Gross 1969]; salicylic acid + NADPH + ATP -> salicyl aldehyde + NADP+ + AMP + H2O (rate relative to benzoate 9%) [Gross 1972]; vanillic acid + NADPH + H+ + ATP -> 4-hydroxy-3-methoxybenzaldehyde + NADP+ + AMP + diphosphate [Gross 1972, Gross 1969]; aromatic acids + NADPH + H+ + ATP => aromatic aldehydes + NADP+ + AMP + diphosphate + H2O [Gross 1969, Gross 1968]; benzoic acid + NADPH + H+ + ATP -> benzaldehyde + NADP+ + AMP + diphosphate (rate relative to salycilate 286%) [Gross 1969]; m-coumaric acid + NADPH + ATP -> 3-(3-hydroxyphenyl)-2-propen-1-al + NADP+ + AMP + H2O [Gross 1969, Gross 1968]; o-coumaric acid + NADPH + ATP -> 3-(2-hydroxyphenyl)-2-propen-1-al + NADP+ + AMP + H2O [Gross 1969, Gross 1968]; salicylic acid + NADPH + ATP -> salicyl aldehyde + NADP+ + AMP + H2O [Gross 1969]; caffeic acid + NADPH + ATP -> 3-(3,4-dihydroxyphenyl)-2-propen-1-al + NADP+ + AMP + H2O [Gross 1968]; ferulic acid + NADPH + H+ + ATP -> 3-(4-hydroxy-3-methoxyphenyl)-2-propen-1-al + NADP+ + AMP + diphosphate [Gross 1968]; sinapic acid + NADPH + ATP -> 3-(4-hydroxy-3,5-dimethoxyphenyl)-2-propen-1-al + NADP+ + AMP + H2O [Gross 1968]; aromatic acid + NADPH + H+ + ATP -> aromatic aldehyde + NADP+ + AMP + diphosphate [Finnigan 2017]; cinnamate + NADPH + H+ + ATP -> cinnamaldehyde + NADP+ + AMP + diphosphate [Stolterfoht 2018]; hexanoate + NADPH + H+ + ATP -> hexanal + NADP+ + AMP + diphosphate [Stolterfoht 2018]; NcCAR wild-type and mutants efficiently reduce aliphatic acids [Stolterfoht 2018]
Substrates and products in Neurospora crassa: piperonylate + NADPH + H+ + ATP -> piperonylaldehyde + NADP+ + AMP + diphosphate [Stolterfoht 2018]; cinnamate + NADPH + H+ + ATP => cinnamaldehyde + NADP+ + AMP + diphosphate [BRENDA reference 763290]; CAR enzymes exhibit a broad substrate tolerance for the conversion of organic acids to the respective aldehydes [BRENDA reference 763290]; substrate specificity of recombinant hybrid mutant enzymes, overview [Kramer 2019]; aromatic carboxylate + NADPH + H+ + ATP => aromatic aldehyde + NADP+ + AMP + diphosphate [Butler 2020]; carboxylic acid reductases (CARs) catalyze the two-electron reduction of carboxylic acids to aldehydes. The substrate scope of CARs is broad, encompassing a wide range of aromatic and aliphatic substrates [Butler 2020]
Cofactors in Neurospora crassa: ATP [Gross 1972, Gross 1971, Finnigan 2017, Stolterfoht 2018, BRENDA reference 763290, Kramer 2019, Butler 2020]; NADPH [Gross 1972, Gross 1971, Finnigan 2017, Stolterfoht 2018, BRENDA reference 763290, Kramer 2019, Butler 2020]; ATP (completely dependent on) [Gross 1969, Gross 1968]; NADPH (completely dependent on) [Gross 1969, Gross 1968]
Metals and ions in Neurospora crassa: Mg2+ (required) [Gross 1972, Gross 1969, Stolterfoht 2018, BRENDA reference 763290, Kramer 2019, Butler 2020]
Activators (+) in Neurospora crassa: dithiothreitol (stimulation of the reduction of the intermediate benzoyladenosine 5'-monophosphate to benzaldehyde) [Gross 1972]; for activation, CARs require PPTase-mediated posttranslational modification of the T-domain. Through the activity of PPTase, a phosphopantetheine arm is covalently bound to a highly conserved serine domain in the T-domain. The flexibility and length of this phosphopantetheine arm enables this activated residue to transition between the A- and R-domain active sites [Butler 2020]
Inhibitors (-) in Neurospora crassa: AMP (inhibition of the exchange reaction of diphosphate and ATP) [Gross 1972]; hydroxylamine (inhibition of the exchange reaction of diphosphate and ATP) [Gross 1972]; iodoacetamide (inhibition of the reduction of benzoyladenosine 5'-monophosphate, even in the presence of dithiothreitol) [Gross 1972]; iodoacetate (inhibition of the reduction of benzoyladenosine 5'-monophosphate, even in the presence of dithiothreitol) [Gross 1972]; N-ethylmaleimide (inhibition of the reduction of benzoyladenosine 5'-monophosphate) [Gross 1972]; NADPH (inhibition of the exchange reaction of diphosphate and ATP, inhibitory effect increases when dithiothreitol is added) [Gross 1972]; o-Iodosobenzoate (inhibition of the reduction of benzoyladenosine 5'-monophosphate, even in the presence of dithiothreitol) [Gross 1972]; p-chloromercuribenzoate (inhibition of the reduction of benzoyladenosine 5'-monophosphate, even in the presence of dithiothreitol) [Gross 1972]; p-diazobenzenesulfonate (inhibition of the reduction of benzoyladenosine 5'-monophosphate, even in the presence of dithiothreitol) [Gross 1972]; AMP (product inhibition) [Finnigan 2017]; diphosphate (product inhibition) [Finnigan 2017]; NADP+ (product inhibition) [Finnigan 2017]
Ki in Neurospora crassa: 2.2 mM for AMP [Gross 1972]
KM in Neurospora crassa: 0.063 mM for benzoate [Gross 1972]; 0.13 mM for NADPH (reduction of the intermediate benzoyladenylate to benzaldehyde) [Gross 1972]; 0.2 mM for benzoyladenosine 5'-monophosphate [Gross 1972]; 0.152 mM for ATP [Gross 1969]; 0.167 mM for salicylate [Gross 1969]; stopped-flow measurements, steady-state (kcat) and single-turnover (kobs) kinetics of wild-type and hybrid mutant enzymes, comparisons, overview [Kramer 2019]
Specific activity in Neurospora crassa: 0.864 µmol/min/mg [Gross 1969]

References:
[Gross 1972] Gross, G.G. Formation and reduction of intermediate acyladenylate by aryl-aldehyde. NADP oxidoreductase from Neurospora crassa (1972), Eur. J. Biochem., 31, 585-592.
[Gross 1971] Gross, G.G. Stoichiometric studies on aryl-aldehyde: NADP oxidoreductase from Neurospra crassa (1971), FEBS Lett., 17, 309-311.
[Gross 1969] Gross, G.G.; Zenk, M.H. Reduction of aromatic acids to aldehydes and alcohols in the cell-free system. 1. Purification and properties of aryl-aldehyde: NADP-oxidoreductase from Neurospora crassa (1969), Eur. J. Biochem., 8, 413-419.
[Gross 1968] Gross, G.G.; Bolkart, K.H.; Zenk, M.H. Reduction of cinnamic acid to cinnamaldehyde and alcohol (1968), Biochem. Biophys. Res. Commun., 32, 173-178.
[Venkitasubramanian 2008] Venkitasubramanian, P.; Daniels, L.; Das, S.; Lamm, A.S.; Rosazza, J.P. Aldehyde oxidoreductase as a biocatalyst: Reductions of vanillic acid (2008), Enzyme Microb. Technol., 42, 130-137.
[Venkitasubramanian 2007] Venkitasubramanian, P.; Daniels, L.; Rosazza, J.P. Reduction of carboxylic acids by Nocardia aldehyde oxidoreductase requires a phosphopantetheinylated enzyme (2007), J. Biol. Chem., 282, 478-485.
[Finnigan 2017] Finnigan, W.; Thomas, A.; Cromar, H.; Gough, B.; Snajdrova, R.; Adams, J.P.; Littlechild, J.A.; Harmer, N.J. Characterization of carboxylic acid reductases as enzymes in the toolbox for synthetic chemistry (2017), ChemCatChem, 9, 1005-1017 .
[Stolterfoht 2018] Stolterfoht, H.; Steinkellner, G.; Schwendenwein, D.; Pavkov-Keller, T.; Gruber, K.; Winkler, M. Identification of key residues for enzymatic carboxylate reduction (2018), Front. Microbiol., 9, 250 .
[BRENDA reference 763290] BRENDA reference 763290 
[Kramer 2019] Kramer, L.; Le, X.; Hankore, E.D.; Wilson, M.A.; Guo, J.; Niu, W. Engineering and characterization of hybrid carboxylic acid reductases (2019), J. Biotechnol., 304, 52-56 .
[Butler 2020] Butler, N.; Kunjapur, A.M. Carboxylic acid reductases in etabolic engineering (2020), J. Biotechnol., 307, 1-14 .